Automatic matches of the figure's words to Homo sapiens gene names (unchecked): VAPB, VDAC1, MCU, NLRC4, NLRP3, ATF5

Caption: mtDAMPs in cystic fibrosis Under stress, mitochondria generate and/or release immunogenic molecules, named mitochondrial damage associated molecular patters (mtDAMPs), that influence significantly the inflammatory response in CF lung disease. The accumulation of dysfunctional mitochondria leads to excessive ROS production in CF airway cells with detrimental effects on mitochondrial constituents, inducing oxidative damages on mtDNA and mitochondrial respiratory complexes or the lipidic peroxidation of mitochondrial membranes. The ROS may also active: I) oxidative-stress sensitive transcriptor factors, which after nuclear translocation, up-regulate the expression of cytokines and inflammasomes; II) or the NLRP3 inflammasome to promote the release of interleukine-1β (IL-1β) and IL-18. NLRP3 and NLRC4 inflammasomes are also activated by direct interaction with mtDNA and cardiolipin (CL), released following mitochondrial damage or PTP opening, with consequent activation of caspase-1. The abnormal ER-mitochondria Ca2+ transfer, due by increased interorganelle crosstalk mediated by VAPB-PTPIP51 tethering during pathogen infection in CF, contributes to mitochondrial stress inducing ROS production, PTP opening and UPRmt activation, which facilitate the activation of NF-kB and NLRP3 inflammasome. Increased levels of extracellular ATP, induced by P. aeruginosa-ASGMR1 signaling pathway, mediate ionic flux and intracellular potassium (K+) depletion through the ATP-binding to ligand-gated ion channels P2X receptors, sensitizing the CF airway cells to NLRP3 inflammasome activation. Indeed, mediating P2Y receptors, the extracellular ATP induces the Ca2+-dependent activation of classical Protein Kinase C (PKC) isoforms through the IP3-triggering ER Ca2+-release, resulting in NF-kB activation (). Several classes of molecules may exert anti-inflammatory activity targeting mitochondria at different levels. In this figure are shown the discussed drugs that may counteract the mito-inflammation in CF lung disease. Plasma membrane (PM); Toll-like receptor 5 (TLR5); NLR Family CARD Domain Containing 4 (NLRC4); permeability transition pore (PTP); NLR Family Pyrin Domain Containing 3 (NLRP3); Mitochondrial Calcium Uniporter (MCU); Voltage-dependent anion-selective channel 1 (VDAC1); Vesicle-associated membrane protein-associated protein B (VAPB); Protein tyrosine phosphatase interacting protein 51 (PTPIP51); Inositol 1,4,5-Triphosphate (IP3); diacylglycerol (DAG); Inositol trisphosphate receptors (IP3Rs); Endoplasmic Reticulum (ER); nuclear factor-κB (NF-kB); adenosine triphosphate (ATP); adenosine diphosphate (ADP); Asialo GM1 receptor (ASGMR1); P2X purinoceptor (P2XR); Purinergic Receptor (P2YR); Phospholipase C (PLC). This figure has been created with “BioRender.com”.
Paper: Mitochondrial Stress Responses and “Mito-Inflammation” in Cystic Fibrosis. Simone Patergnani, et al. Front Pharmacol. 2020;11:581114. PMC7554583, F2
Pathway figure: mtDAMPs in cystic fibrosis Under stress, mitochondria generate and/or release immunogenic molecules, named mitochondrial damage associated molecular patters (mtDAMPs), that influence significantly the inflammatory response in CF lung disease
